Type: protein
Organism: Homo sapiens

Targets:
1. [this protein] up-regulates NR0B2 (indirect). PMID 17909097
2. [this protein] up-regulates NRF1 (indirect). PMID 15509864
3. [this protein] up-regulates SIRT1 (indirect). PMID 19262508
4. [this protein] down-regulates NOS2 (indirect). PMID 14985344
5. [this protein] down-regulates TGFB1 (indirect). PMID 23324179
6. [this protein] is a component of AMPK (complex). PMID 16054041
7. [this protein] up-regulates the activity of ACSS2 by phosphorylation at Ser659. PMID 28820290
8. [this protein] up-regulates the activity of ALDH2 by phosphorylation at Thr356. PMID 30375985
9. [this protein] up-regulates the activity of CCNY by phosphorylation at Ser326. PMID 32723157
10. [this protein] stabilizes CDKN1B by phosphorylation at Thr198. PMID 30033086
11. [this protein] up-regulates the activity of EEF2K by phosphorylation at Ser398. PMID 14709557
12. [this protein] up-regulates EEF2K by phosphorylation at Ser398; acting in AMPK. PMID 22669845
13. [this protein] up-regulates the activity of FANCA by phosphorylation at Ser347. PMID 27449087
14. [this protein] up-regulates the activity of FOXO (protein family) by phosphorylation at Ser555, Ser399, Thr179, Ser626, Ser588, Ser413; acting in AMPK. PMID 17711846, PMID 17900900
15. [this protein] up-regulates FOXO (protein family) by phosphorylation; acting in AMPK. PMID 17900900
16. [this protein] up-regulates FOXO1 by phosphorylation; acting in AMPK. PMID 17900900
17. [this protein] up-regulates the activity of FOXO3 by phosphorylation at Ser399, Thr179, Ser413, Ser588, Ser555, Ser626; acting in AMPK. PMID 17900900, PMID 22848740, PMID 17711846
18. [this protein] up-regulates FOXO4 by phosphorylation; acting in AMPK. PMID 17900900
19. [this protein] up-regulates the activity of GAPDH by phosphorylation at Ser122. PMID 26626483
20. [this protein] up-regulates GFPT1 by phosphorylation at Ser261. PMID 17941647
21. [this protein] up-regulates the activity of GSR by phosphorylation at Thr507. PMID 31530934
22. [this protein] up-regulates the activity of HAT1 by phosphorylation at Ser190. PMID 28143904
23. [this protein] up-regulates the activity of HIPK2 by phosphorylation at Thr1114, Ser121, Thr119. PMID 23871434
24. [this protein] stabilizes INSIG1 by phosphorylation at Thr222. PMID 30733434
25. [this protein] up-regulates the activity of KIF4A by phosphorylation at Ser801. PMID 28992084
26. [this protein] up-regulates KLC2 by phosphorylation at Ser582; acting in AMPK. PMID 21725060
27. [this protein] up-regulates KPNA2 by phosphorylation at Ser105; acting in AMPK. PMID 15342649
28. [this protein] up-regulates the activity of MCU by phosphorylation at Ser57. PMID 30858581
29. [this protein] up-regulates the activity of MFF by phosphorylation at Ser172, Ser155. PMID 26816379
30. [this protein] up-regulates the activity of NFE2L2 by phosphorylation at Ser374, Ser433, Ser408. PMID 31805502
31. [this protein] up-regulates the activity of NOS3 by phosphorylation at Thr495. PMID 24379783
32. [this protein] up-regulates NOS3 by phosphorylation at Ser1177; acting in AMPK. PMID 18303014
33. [this protein] up-regulates the activity of PDHA1 by phosphorylation at Ser295, Ser314. PMID 33022274
34. [this protein] up-regulates the activity of PFKFB2 by phosphorylation at Ser466; acting in AMPK. PMID 11069105
35. [this protein] up-regulates PFKFB3 by phosphorylation at Ser461; acting in AMPK. PMID 12065600
36. [this protein] up-regulates the activity of PIAS1 by phosphorylation at Ser510. PMID 27256105
37. [this protein] up-regulates the activity of PPARGC1A by phosphorylation at Thr178, Ser539; acting in AMPK. PMID 17609368
38. [this protein] up-regulates PRKAB1 by phosphorylation at Ser108; acting in AMPK; target in AMPK. PMID 17728241
39. [this protein] up-regulates the activity of RBBP7 by phosphorylation at Ser314. PMID 28143904
40. [this protein] up-regulates SNAI1 by phosphorylation at Ser92. PMID 19923321
41. [this protein] stabilizes SNAI1 by phosphorylation at Ser92. PMID 19923321
42. [this protein] stabilizes TET2 by phosphorylation at Ser99. PMID 30022161
43. [this protein] up-regulates TP53 by phosphorylation at Ser15; acting in AMPK. PMID 15866171
44. [this protein] up-regulates the activity of TSC2 by phosphorylation. PMID 31235817
45. [this protein] up-regulates the activity of ULK1 by phosphorylation; acting in AMPK. PMID 21460634
46. [this protein] up-regulates the activity of USP10 by phosphorylation at Ser76. PMID 26876938
47. [this protein] down-regulates the activity of ACACA by phosphorylation at Ser1201. PMID 7907095
48. [this protein] destabilizes BTRC by phosphorylation at Ser82. PMID 31406304
49. [this protein] down-regulates the activity of CFTR by phosphorylation at Ser737, Ser768. PMID 19095655
50. [this protein] down-regulates CRTC1 by phosphorylation; acting in AMPK. PMID 21331044
51. [this protein] down-regulates CRTC2 by phosphorylation at Ser170; acting in AMPK. PMID 21892142
52. [this protein] down-regulates CRY1 by phosphorylation at Ser71; acting in AMPK; target modified by phosphorylation:Ser71. PMID 21892142
53. [this protein] down-regulates CTBP1 by phosphorylation at Ser158; acting in AMPK. PMID 23291169
54. [this protein] down-regulates the activity of DDIT3 by phosphorylation at Ser30. PMID 27650555
55. [this protein] down-regulates the quantity of DDIT3 by phosphorylation at Ser30. PMID 27650555
56. [this protein] down-regulates the activity of DNMT1 by phosphorylation at Ser714. PMID 28143904
57. [this protein] down-regulates the activity of EEF2K by phosphorylation at Ser366, Ser78. PMID 14709557
58. [this protein] down-regulates the activity of EGLN1 by phosphorylation at Ser136, Ser61. PMID 35538889
59. [this protein] down-regulates EP300 by phosphorylation at Ser89. PMID 21940946
60. [this protein] down-regulates GBF1 by phosphorylation at Thr1337; acting in AMPK. PMID 18063581
61. [this protein] down-regulates GFPT1 by phosphorylation at Ser242. PMID 19170765
62. [this protein] down-regulates the activity of GLI1 by phosphorylation at Ser102, Thr1074, Ser408. PMID 26190112
63. [this protein] down-regulates HDAC4 by phosphorylation; acting in AMPK. PMID 21565617
64. [this protein] down-regulates HDAC5 by phosphorylation at Ser498, Ser259; acting in AMPK. PMID 21892142
65. [this protein] down-regulates HDAC7 by phosphorylation at Ser155, Ser358; acting in AMPK. PMID 21892142
66. [this protein] down-regulates the activity of HNF4A by phosphorylation at Ser303; acting in AMPK. PMID 12740371
67. [this protein] down-regulates the activity of KCNA5 by phosphorylation at Ser559, Ser592. PMID 30279167
68. [this protein] down-regulates LIPE by phosphorylation at Ser855; acting in AMPK. PMID 9636039
69. [this protein] down-regulates the activity of MAPT by phosphorylation at Ser214, Ser355. PMID 10090741
70. [this protein] down-regulates the activity of MAPT by phosphorylation at Ser267. PMID 10090741
71. [this protein] down-regulates MLXIPL by phosphorylation; acting in AMPK. PMID 21892142, PMID 11724780
72. [this protein] down-regulates NR2C2 by phosphorylation at Ser351; acting in AMPK. PMID 21478464
73. [this protein] down-regulates POU2F1 by phosphorylation at Ser385. PMID 1684878, PMID 9368058
74. [this protein] down-regulates the activity of [this protein] by phosphorylation at Ser486. PMID 17023420
75. [this protein] down-regulates the activity of PRPS1 by phosphorylation at Ser180. PMID 29074724
76. [this protein] down-regulates the activity of PRPS2 by phosphorylation at Ser180. PMID 29074724
77. [this protein] down-regulates RAF1 by phosphorylation at Ser621, Ser259; acting in AMPK. PMID 9091312, PMID 11971957
78. [this protein] down-regulates RB1 by phosphorylation at Ser811; acting in AMPK. PMID 19217427
79. [this protein] down-regulates the activity of RPTOR by phosphorylation at Ser792; acting in AMPK; target in mTORC1. PMID 18439900, PMID 21460634
80. [this protein] down-regulates RRN3 by phosphorylation at Ser635; acting in AMPK. PMID 19815529
81. [this protein] destabilizes SCN5A by phosphorylation at Thr101. PMID 30759345
82. [this protein] down-regulates the activity of SIRT1 by phosphorylation. PMID 26363315
83. [this protein] destabilizes SIRT7 by phosphorylation at Thr153. PMID 27511885
84. [this protein] down-regulates the activity of SREBF1 by phosphorylation; acting in AMPK. PMID 21892142
85. [this protein] down-regulates the activity of STIM1 by phosphorylation at Ser257. PMID 31381180
86. [this protein] down-regulates the activity of SYN1 by phosphorylation at Ser9. PMID 10880969
87. [this protein] down-regulates TBC1D1 by phosphorylation at Ser237; acting in AMPK. PMID 17995453
88. [this protein] down-regulates ZNF692 by phosphorylation at Ser470; acting in AMPK. PMID 17097062
89. [this protein] increases the expression of CPT1C by transcriptional regulation (indirect). PMID 21892142
90. [this protein] increases the expression of CYCS by transcriptional regulation (indirect). PMID 17609368
91. [this protein] up-regulates the quantity of NAMPT by transcriptional regulation (indirect). PMID 18477450
92. [this protein] increases the expression of SLC2A4 by transcriptional regulation (indirect). PMID 17609368
93. [this protein] increases the expression of UCP3 by transcriptional regulation (indirect). PMID 17609368
94. [this protein] represses the expression of CDKN1A by transcriptional regulation (indirect). PMID 19491292
95. [this protein] represses the expression of G6P (protein family) by transcriptional regulation (indirect). PMID 21892142
96. [this protein] represses the expression of G6PC1 by transcriptional regulation (indirect). PMID 21892142
97. [this protein] represses the expression of SCD by transcriptional regulation (indirect). PMID 21478464

Regulator: PRKAA1
Identifier: Q13131
Protein name: 5'-AMP-activated protein kinase catalytic subunit alpha-1